cynatratoside-C
Mus musculus, Comparative Toxicogenomics Database, MeSH C000596149

Interactions in context:
- cynatratoside-C inhibits the reaction [Lipopolysaccharides results in increased secretion of IL1B protein] (PMID 29113806)
- cynatratoside-C inhibits the reaction [Lipopolysaccharides results in increased secretion of IL6 protein] (PMID 29113806)
- cynatratoside-C inhibits the reaction [Lipopolysaccharides results in increased phosphorylation of MAPK1 protein] (PMID 29113806)
- cynatratoside-C inhibits the reaction [Lipopolysaccharides results in increased phosphorylation of MAPK3 protein] (PMID 29113806)
- cynatratoside-C inhibits the reaction [Lipopolysaccharides results in increased phosphorylation of RELA protein] (PMID 29113806)
- cynatratoside-C inhibits the reaction [Lipopolysaccharides results in increased secretion of TNF protein] (PMID 29113806)

Effects on cell and tissue processes:
- cynatratoside-C inhibits the reaction [Lipopolysaccharides results in increased glutathione peroxidase activity], in Mammary Glands, Animal (PMID 29113806)
- cynatratoside-C inhibits the reaction [Lipopolysaccharides results in increased leukocyte migration involved in inflammatory response], in Mammary Glands, Animal (PMID 29113806)
- cynatratoside-C inhibits the reaction [Lipopolysaccharides results in increased lipid catabolic process], in Mammary Glands, Animal (PMID 29113806)
- cynatratoside-C inhibits the reaction [Lipopolysaccharides results in increased superoxide dismutase activity], in Mammary Glands, Animal (PMID 29113806)
